Organism: Salinibacter ruber (strain DSM 13855 / M31)

Member: Cyclic pyranopterin monophosphate synthase, gene moaC (SRU_1167), UniProt Q2S3D8, EC 4.6.1.17
  (8S)-3',8-cyclo-7,8-dihydroguanosine 5'-triphosphate = cyclic pyranopterin phosphate + diphosphate [RHEA:49580]
  Evidence for the pathway: by sequence model

Pathway: molybdopterin biosynthesis (cofactor biosynthesis) in Salinibacter ruber (strain DSM 13855 / M31).
